Caption: Diagram of the phosphatidylinositol 3 kinase/Akt/mammalian target of the rapamycin (PI3K/Akt/mTOR) pathway and cell cycle and autophagy dysregulation in cancer and Alzheimer’s disease (AD). Mitochondrial stress, a common event in AD and cancer activates PI3K/AKT/mTOR pathway. Activated mTOR, promotes cell cycle re-entry and inhibits autophagy. Cell cycle re-entry contributes in cellular over proliferation, with the higher chance of DNA damage as a result, in cancer. Cell cycle could not be completed by mature neurons and will result in neuronal death (neurodegeneration), and AD hallmarks development (beta amyloid (Aβ) and hyperphosphorylated tau) while the neurons are remained in G2 phase of cell cycle, before death. Inhibition of autophagy due to mTOR activation also participates in AD and cancer pathogenesis.
Paper: Alzheimer’s Disease and Cancer: When Two Monsters Cannot Be Together. Shohreh Majd, et al. Front Neurosci. 2019;13:155. PMC6407038, FIGURE 3
Pathway figure: Rapamycin pathwa, cell cycle and autophagy in cancer and Alzheimer’s disease
